A human gene variant entry

Variations:
- mutations; OmimVar: 606672

Networks:
- Coagulation cascade (nt06514)

Diseases:
- Macrothrombocytopenia (H01740)
- Platelet-type von Willebrand disease (H02093)

The variant described above: GP1BA mutation
KEGG variant 2811v1, Homo sapiens
Type: Loss of function
Gene: GP1BA  glycoprotein Ib platelet subunit alpha

References:
- Ware J et al. Nonsense mutation in the glycoprotein Ib alpha coding sequence associated with Bernard-Soulier syndrome. Proc Natl Acad Sci U S A 87:2026-30 (1990) PMID:2308962
- Russell SD and Roth GJ. Pseudo-von Willebrand disease: a mutation in the platelet glycoprotein Ib alpha gene associated with a hyperactive surface receptor. Blood 81:1787-91 (1993) PMID:8384898
